A KEGG ortholog group

## Functional classification
* KEGG Orthology (KO) > Not Included in Pathway or Brite > Unclassified: signaling and cellular processes > Structural proteins

This ortholog is CO300B/D/F antigen.
KEGG ortholog K20395
Symbol: CD300B_D_F

## Genes in model organisms
* Homo sapiens (human): CD300LD, CD300LB, CD300LF
* Mus musculus (house mouse): Cd300ld4, Cd300ld5, Cd300lb, Cd300ld, Cd300lf, Cd300ld3, Cd300ld2
* Rattus norvegicus (rat): Cd300ld, Cd300lf, Cd300le, Cd300lb, Cd300ldl1
* Danio rerio (zebrafish): 101885706

## References
* Martinez-Barriocanal A and Sayos J. Molecular and functional characterization of CD300b, a new activating immunoglobulin receptor able to transduce signals through two different pathways. J Immunol 177:2819-30 (2006) doi:10.4049/jimmunol.177.5.2819
